Organism: Homo sapiens

Regulation collected from pathway and interaction resources:
1. ATG7 (Ubiquitin-like modifier-activating enzyme ATG7) activates [this gene product] [AlzPathway, HINT, HPRD, SPIKE; PMID 15197469, 12482611, 20562859, 33961781, 11096062, 11890701, 9759731]
2. SOX2 (Transcription factor SOX-2) acts on [this gene product] [ARN; PMID 23451179]
3. TP63 (Tumor protein 63) acts on [this gene product] [ARN; PMID 22356768]
4. E2F1 (Transcription factor E2F1) induces transcription of [this gene product] [PAZAR, TFactS, DoRothEA confidence A; PMID 19657746]
5. FOXP3 (Forkhead box protein P3) regulates transcription of [this gene product] [HTRIdb; PMID 20554955]
6. hsa-miR-192* targets the mRNA of [this gene product] [ncRDeathDB; PMID 19074876, 22135297]
7. hsa-miR-192-5p targets the mRNA of [this gene product] [ncRDeathDB; PMID 19074876, 22135297]
8. hsa-miR-519a-3p targets the mRNA of [this gene product] [miRDeathDB, ncRDeathDB; PMID 22356768, 22902544]
9. hsa-miR-519a-5p targets the mRNA of [this gene product] [miRDeathDB, ncRDeathDB; PMID 22356768, 22902544]
10. hsa-miR-181a-2-3p targets the mRNA of [this gene product] [ncRDeathDB; PMID 22356768]
11. hsa-miR-181a-5p targets the mRNA of [this gene product] [ncRDeathDB; PMID 22356768]
12. hsa-miR-213;hsa-miR-181a* targets the mRNA of [this gene product] [ncRDeathDB; PMID 22356768]
13. hsa-miR-221 targets the mRNA of [this gene product] [miRTarBase; PMID 32704465]
14. hsa-miR-222-5p targets the mRNA of [this gene product] [miRTarBase; PMID 32704465]
15. hsa-miR-27b targets the mRNA of [this gene product] [miRTarBase; PMID 32104496]
16. hsa-miR-374a-3p targets the mRNA of [this gene product] [ncRDeathDB; PMID 22356768]
17. hsa-miR-374a-5p targets the mRNA of [this gene product] [ncRDeathDB; PMID 22356768]
18. hsa-miR-630 targets the mRNA of [this gene product] [ncRDeathDB; PMID 22356768]
19. Binding partners, no direction known: ADSS2 [SPIKE; PMID 20562859]; CCT2 [SPIKE; PMID 20562859]; CCT3 [SPIKE; PMID 20562859]; CCT7 [SPIKE; PMID 20562859]; HAT1 [SPIKE; PMID 20562859]; MAP1B [SPIKE; PMID 20562859]; MCMBP [SPIKE; PMID 20562859]; RBBP7 [SPIKE; PMID 20562859]; USP7 [SPIKE; PMID 20562859]

Intercellular roles and location: intracellular, transmembrane
SIGNOR pathways: Autophagy

Target: ATG10
Identifier: Q9H0Y0
Protein name: Ubiquitin-like-conjugating enzyme ATG10